Caption: Potential molecular mechanism involved in SA treatment on NP cells. IL-1β stimulation promotes inflammation response, apoptosis, and extracellular matrix (ECM) degradation through activation of NF-κB signaling pathway. SA treatment attenuated IL-1β-induced apoptosis through Nrf2 activation and attenuated inflammation response and ECM degradation in NP cells via suppressing NF-κB activity by Nrf2/HO-1 pathway.
Paper: Sinapic Acid Inhibits IL-1β-Induced Apoptosis and Catabolism in Nucleus Pulposus Cells and Ameliorates Intervertebral Disk Degeneration. Jin-Feng Huang, et al. J Inflamm Res. 2020;13:883-895. PMC7667918, F8
Pathway figure: Molecular mechanism involved in SA treatment on NP cells
